Glucose metabolism
McArdle Disease: New Insights into Its Underlying Molecular Mechanisms. Francisco Llavero, et al. Int J Mol Sci. 2019 Dec;20(23):5919. PMC6929006, Figure 3

Glucose metabolism. Both glucose-1-phosphate (G1P) released from the intracellular glycogen stores by glycogen phosphorylase (GP), as well as the glucose introduced into the cell are converted to glucose-6-phosphate (G6P) by phosphoglucomutase (PGM) and hexokinase (HK), respectively. The G6P can be directed to different destinations. One of them is the pentose phosphate pathway for the formation of nucleic acids, which is directed by the G-6-P dehydrogenase (G-6-PDH), forming the first product of 6-phosphoglucose δ-lactone (PGL). Another destination can be glycolysis, in which the phosphofructokinase (PFK) plays a primordial role, producing fructose 1,6-bisphosphate (F-1,6-BP); the glycolytic reactions will culminate in the production of pyruvate and adenosine triphosphate (ATP). Pyruvate can be fermented in lactate by the catalysis of the lactate dehydrogenase (LDH), as happens during anaerobic muscle exercise. On the other hand, pyruvate can be used to obtain ATP through oxidation. The first enzyme that participates in this chain of reactions is the pyruvate dehydrogenase (PDH), which produces Acetyl CoA, a substrate of the Krebs cycle, which together with oxidative phosphorylation produces molecules of ATP, carbon dioxide (CO2), and water (H2O). Glucose, moreover, in addition to being the fuel of the cell’s energy metabolism, is also used by the cellular machinery as a vitally important substrate for the production of key intermediaries of the hexosamine biosynthetic pathway (HBP). GS, glycogen synthase; O-GlcNAc, β-linked N-acetylglucosamine; GLUT, Glucose transporters.
